# CNMa
Organism: Drosophila melanogaster

Receptors in cell-cell communication lists:
CNMaR: listed by FlyPhoneDB2; other; high rank; annotation